# TAFA3
Organism: Homo sapiens
Identifier: Q7Z5A8
Protein name: Chemokine-like protein TAFA-3

Regulation collected from pathway and interaction resources:
AR (Androgen receptor) regulates transcription of TAFA3 [HTRIdb; PMID 20610535]

Intercellular roles and location: ecm, ligand, secreted